Curated chemical-gene interactions, Comparative Toxicogenomics Database (part 2 of 4)
Organism: Rattus norvegicus

- the compound inhibits the reaction [[Sulfadimethoxine co-treated with diisopropanolnitrosamine] results in increased expression of MKI67 protein] (PMID 22387750)
- the compound inhibits the reaction [Sulfadimethoxine results in increased expression of MKI67 protein] (PMID 22387750)
- Curcumin inhibits the reaction [the compound results in decreased expression of MMP14 protein] (PMID 16934674)
- Melatonin inhibits the reaction [the compound results in decreased expression of MMP14 protein] (PMID 16934674)
- Omeprazole inhibits the reaction [the compound results in decreased expression of MMP14 protein] (PMID 16934674)
- the compound results in decreased expression of and results in decreased secretion of and results in decreased activity of MMP2 protein (PMID 16934674)
- the compound results in decreased expression of and results in decreased secretion of MMP2 protein (PMID 16150113)
- Melatonin inhibits the reaction [the compound results in decreased expression of and results in decreased secretion of and results in decreased activity of MMP2 protein] (PMID 16934674)
- Melatonin inhibits the reaction [the compound results in decreased expression of and results in decreased secretion of MMP2 protein] (PMID 16150113)
- the compound results in increased expression of and results in increased secretion of and results in increased activity of MMP9 protein (PMID 16934674)
- the compound results in increased expression of and results in increased secretion of MMP9 protein (PMID 16150113)
- Irbesartan inhibits the reaction [the compound results in increased expression of MMP9 protein] (PMID 29523851)
- Melatonin inhibits the reaction [the compound results in increased expression of and results in increased secretion of MMP9 protein] (PMID 16150113)
- Ranitidine inhibits the reaction [the compound results in increased expression of MMP9 protein] (PMID 29523851)
- 16,16-Dimethylprostaglandin E2 inhibits the reaction [the compound results in increased activity of MPO protein] (PMID 11686837, 11855677, 11991626)
- Allopurinol inhibits the reaction [the compound results in increased activity of MPO protein] (PMID 12566098)
- Amiodarone promotes the reaction [the compound results in increased activity of MPO protein] (PMID 18087811)
- Ampicillin inhibits the reaction [the compound results in increased activity of MPO protein] (PMID 11686837, 11991626, 18306037)
- Arginine inhibits the reaction [the compound results in increased activity of MPO protein] (PMID 37483153)
- Ascorbic Acid inhibits the reaction [the compound results in increased activity of MPO protein] (PMID 18726076)
- bis(2-guanidinoethyl)disulfide inhibits the reaction [the compound results in increased activity of MPO protein] (PMID 11713966)
- candesartan inhibits the reaction [the compound results in increased activity of MPO protein] (PMID 17763956)
- Capsaicin inhibits the reaction [the compound results in increased activity of MPO protein] (PMID 10671773)
- cobaltiprotoporphyrin inhibits the reaction [the compound results in increased activity of MPO protein] (PMID 23892052)
- Curcumin inhibits the reaction [the compound results in increased activity of MPO protein] (PMID 17351913)
- Famotidine inhibits the reaction [the compound results in increased activity of MPO protein] (PMID 18726076, 19034656, 19497431)
- fucoidan inhibits the reaction [the compound results in increased activity of MPO protein] (PMID 18209962)
- Gallic Acid analog inhibits the reaction [the compound results in increased activity of MPO protein] (PMID 23892052)
- the compound inhibits the reaction [Capsaicin affects the activity of MPO protein] (PMID 12893632)
- the compound inhibits the reaction [capsazepine affects the activity of MPO protein] (PMID 12893632)
- the compound inhibits the reaction [Carrageenan results in increased expression of MPO mRNA] (PMID 34789018)
- the compound inhibits the reaction [Freund's Adjuvant results in increased activity of MPO protein] (PMID 39182545)
- the compound inhibits the reaction [NPPA protein affects the activity of MPO protein] (PMID 17522345)
- the compound inhibits the reaction [Smoke promotes the reaction [Trinitrobenzenesulfonic Acid results in increased activity of MPO protein]] (PMID 11137876)
- the compound inhibits the reaction [Trinitrobenzenesulfonic Acid results in increased activity of MPO protein] (PMID 11137876)
- irsogladine inhibits the reaction [the compound results in increased activity of MPO protein] (PMID 18306037)
- lafutidine inhibits the reaction [the compound results in increased activity of MPO protein] (PMID 10671773)
- Lansoprazole inhibits the reaction [the compound results in increased activity of MPO protein] (PMID 17151854, 17895592, 18726076)
- Mirtazapine inhibits the reaction [the compound results in increased activity of MPO protein] (PMID 19034656)
- montelukast inhibits the reaction [the compound results in increased activity of MPO protein] (PMID 17895592)
- N-(3-(aminomethyl)benzyl)acetamidine inhibits the reaction [the compound results in increased activity of MPO protein] (PMID 11713966)
- Omeprazole inhibits the reaction [the compound results in increased activity of MPO protein] (PMID 17151854)
- ONO-AE1-329 inhibits the reaction [the compound results in increased activity of MPO protein] (PMID 11991626)
- ONO-NT 012 inhibits the reaction [the compound results in increased activity of MPO protein] (PMID 11991626)
- Pantoprazole inhibits the reaction [the compound results in increased expression of MPO protein] (PMID 16080005)
- Pentoxifylline inhibits the reaction [the compound results in increased activity of MPO protein] (PMID 16133968)
- pimagedine inhibits the reaction [the compound results in increased activity of MPO protein] (PMID 11713966)
- pimagedine promotes the reaction [the compound results in increased activity of MPO protein] (PMID 18209962)
- Quercetin promotes the reaction [Famotidine inhibits the reaction [the compound results in increased activity of MPO protein]] (PMID 25926722)
- Ranitidine inhibits the reaction [the compound results in increased activity of MPO protein] (PMID 16169175, 17895592, 18726076)
- rebamipide inhibits the reaction [the compound results in increased activity of MPO protein] (PMID 11686837)
- Rolipram inhibits the reaction [the compound results in increased activity of MPO protein] (PMID 14567935)
- Sildenafil Citrate inhibits the reaction [the compound results in increased activity of MPO protein] (PMID 16113693)
- Silymarin inhibits the reaction [the compound results in increased activity of MPO protein] (PMID 28648817)
- Tacrolimus inhibits the reaction [the compound results in increased activity of MPO protein] (PMID 17202747)
- Theophylline inhibits the reaction [the compound results in increased activity of MPO protein] (PMID 16133968)
- thiaton inhibits the reaction [the compound results in increased activity of MPO protein] (PMID 11855677)
- tianeptine inhibits the reaction [the compound results in increased activity of MPO protein] (PMID 19497431)
- TNF protein affects the reaction [the compound results in increased activity of MPO protein] (PMID 16133968)
- usnic acid inhibits the reaction [the compound results in increased activity of MPO protein] (PMID 16169175)
- Zinc inhibits the reaction [the compound results in increased activity of MPO protein] (PMID 12566098)
- zinc protoporphyrin promotes the reaction [the compound results in increased activity of MPO protein] (PMID 23892052)
- the compound inhibits the reaction [Calcium results in increased degradation of NEFL protein] (PMID 11071371)
- the compound inhibits the reaction [Carrageenan results in decreased expression of NFE2L2 mRNA] (PMID 34789018)
- Ranitidine inhibits the reaction [the compound results in decreased expression of NFE2L2 mRNA] (PMID 28648817)
- Silymarin inhibits the reaction [the compound results in decreased expression of NFE2L2 mRNA] (PMID 28648817)
- the compound inhibits the reaction [Carrageenan results in increased expression of NFKB1 mRNA] (PMID 34789018)
- the compound inhibits the reaction [Freund's Adjuvant results in increased phosphorylation of NFKBIA protein] (PMID 39182545)
- rebamipide inhibits the reaction [the compound results in increased expression of NFKBIA mRNA] (PMID 18299717)
- Arginine inhibits the reaction [the compound results in increased expression of NFKBIB mRNA] (PMID 37483153)
- NG-Nitroarginine Methyl Ester inhibits the reaction [Arginine inhibits the reaction [the compound results in increased expression of NFKBIB mRNA]] (PMID 37483153)
- 1-(4-chlorobenzoyl)-5-methoxy-2-1H-indole-3-acetic acid 3-(nitrooxymethyl)phenyl ester inhibits the reaction [the compound results in increased activity of NOS2 protein] (PMID 16818512)
- 16,16-Dimethylprostaglandin E2 inhibits the reaction [the compound results in increased activity of NOS2 protein] (PMID 11686837, 11855677, 11991626)
- 16,16-Dimethylprostaglandin E2 inhibits the reaction [the compound results in increased expression of NOS2 mRNA] (PMID 18306037)
- Ampicillin inhibits the reaction [the compound results in increased activity of NOS2 protein] (PMID 11686837, 12568917, 15610444)
- Ampicillin inhibits the reaction [the compound results in increased expression of NOS2 mRNA] (PMID 16944022, 18306037)
- Arginine inhibits the reaction [the compound results in increased expression of NOS2 mRNA] (PMID 37483153)
- Atropine inhibits the reaction [the compound results in increased activity of NOS2 protein] (PMID 15610444, 16944022)
- Atropine inhibits the reaction [the compound results in increased expression of NOS2 mRNA] (PMID 16944022)
- Capsaicin inhibits the reaction [the compound results in increased activity of NOS2 protein] (PMID 10671773)
- Dexamethasone inhibits the reaction [the compound results in increased activity of NOS2 protein] (PMID 12568917)
- Dexamethasone inhibits the reaction [the compound results in increased expression of NOS2 mRNA] (PMID 10574470)
- Dinoprostone inhibits the reaction [the compound results in increased activity of NOS2 protein] (PMID 16944022)
- Dinoprostone inhibits the reaction [the compound results in increased expression of NOS2 mRNA] (PMID 16944022)
- the compound inhibits the reaction [Carrageenan results in increased expression of NOS2 mRNA] (PMID 34789018)
- the compound inhibits the reaction [Formaldehyde results in increased expression of NOS2 mRNA] (PMID 21983654)
- the compound inhibits the reaction [Freund's Adjuvant results in increased expression of NOS2 mRNA] (PMID 25698669)
- the compound inhibits the reaction [Freund's Adjuvant results in increased expression of NOS2 protein] (PMID 39182545)
- [the compound results in increased activity of NOS2 protein] which results in increased chemical synthesis of Nitric Oxide (PMID 16944022)
- irsogladine inhibits the reaction [the compound results in increased expression of NOS2 mRNA] (PMID 18306037)
- lafutidine inhibits the reaction [the compound results in increased activity of NOS2 protein] (PMID 10671773)
- Metronidazole inhibits the reaction [the compound results in increased activity of NOS2 protein] (PMID 12568917)
- [morin co-treated with the compound] inhibits the reaction [Freund's Adjuvant results in increased expression of NOS2 mRNA] (PMID 25698669)
- NG-Nitroarginine Methyl Ester inhibits the reaction [Arginine inhibits the reaction [the compound results in increased expression of NOS2 mRNA]] (PMID 37483153)
- nitroaspirin inhibits the reaction [the compound results in increased activity of NOS2 protein] (PMID 16818512)
- ONO-AE1-329 inhibits the reaction [the compound results in increased activity of NOS2 protein] (PMID 11991626)
- ONO-NT 012 inhibits the reaction [the compound results in increased activity of NOS2 protein] (PMID 11991626)
- Pentoxifylline inhibits the reaction [the compound results in increased expression of NOS2 protein] (PMID 16133968)
- Polymyxin B inhibits the reaction [the compound results in increased activity of NOS2 protein] (PMID 12568917)
- Ranitidine inhibits the reaction [the compound results in increased activity of NOS2 protein] (PMID 16169175)
- rebamipide inhibits the reaction [the compound results in increased activity of NOS2 protein] (PMID 11686837)
- sulglicotide inhibits the reaction [the compound results in increased expression of NOS2 protein] (PMID 17657623)
- Tacrolimus inhibits the reaction [the compound results in increased expression of NOS2 mRNA] (PMID 17202747)
- Theophylline inhibits the reaction [the compound results in increased expression of NOS2 protein] (PMID 16133968)
- thiaton inhibits the reaction [the compound results in increased activity of NOS2 protein] (PMID 11855677)
- TNF protein affects the reaction [the compound results in increased expression of NOS2 protein] (PMID 16133968)
- usnic acid inhibits the reaction [the compound results in increased activity of NOS2 protein] (PMID 16169175)
- the compound inhibits the reaction [Formaldehyde results in increased expression of NOS3 mRNA] (PMID 21983654)
- the compound inhibits the reaction [NPPA protein affects the expression of TNF protein] (PMID 17522345)
- paeonol inhibits the reaction [the compound results in decreased expression of NQO1 protein] (PMID 30580614)
- Ranitidine inhibits the reaction [the compound results in decreased expression of NQO1 protein] (PMID 30580614)
- myricetin inhibits the reaction [the compound results in decreased expression of OCLN mRNA] (PMID 33276066)
- myricetin inhibits the reaction [the compound results in decreased expression of OCLN protein] (PMID 33276066)
- Quercetin inhibits the reaction [the compound results in decreased expression of OCLN mRNA] (PMID 33276066)
- Quercetin inhibits the reaction [the compound results in decreased expression of OCLN protein] (PMID 33276066)
- the compound promotes the reaction [PRL protein results in increased activity of OTC protein] (PMID 3097147)
- [Famotidine co-treated with the compound] promotes the reaction [Acetic Acid results in increased expression of PCNA protein] (PMID 18853145, 19251492)
- [Omeprazole co-treated with the compound] promotes the reaction [Acetic Acid results in increased expression of PCNA protein] (PMID 19251492)
- [Pantoprazole co-treated with the compound] promotes the reaction [Acetic Acid results in increased expression of PCNA protein] (PMID 18853145)
- the compound inhibits the reaction [Clonidine results in increased secretion of POMC protein alternative form] (PMID 10898105)
- the compound inhibits the reaction [Phenylephrine results in increased secretion of POMC protein alternative form] (PMID 10898105)
- the compound inhibits the reaction [Rosiglitazone binds to and affects the activity of PPARG protein] (PMID 12897060)
- the compound binds to and results in increased activity of PTGDR2 protein (PMID 15528449)
- the compound inhibits the reaction [PTGR1 protein results in increased reduction of 10-nitro-oleic acid analog] (PMID 23878198)
- the compound inhibits the reaction [PTGR1 protein results in increased reduction of 15-ketoprostaglandin E2] (PMID 23878198)
- aliskiren inhibits the reaction [the compound results in increased expression of PTGS1 mRNA] (PMID 27645307)
- Famotidine inhibits the reaction [the compound results in increased expression of PTGS1 mRNA] (PMID 27645307)
- the compound inhibits the reaction [Formaldehyde results in increased expression of PTGS1 mRNA] (PMID 21983654)
- [the compound results in decreased expression of PTGS1] which results in increased activity of glyceryl 2-arachidonate (PMID 17245358)
- patchouli alcohol inhibits the reaction [the compound results in decreased expression of PTGS1 mRNA] (PMID 25168850)
- rebamipide inhibits the reaction [the compound results in increased expression of PTGS1 mRNA] (PMID 18299717)
- 1-(4-chlorobenzoyl)-5-methoxy-2-1H-indole-3-acetic acid 3-(nitrooxymethyl)phenyl ester inhibits the reaction [the compound results in increased activity of PTGS2 protein] (PMID 16818512)
- aliskiren inhibits the reaction [the compound results in increased expression of PTGS2 mRNA] (PMID 27645307)
- Arginine inhibits the reaction [the compound results in increased expression of PTGS2 mRNA] (PMID 37483153)
- Atropine affects the reaction [the compound results in increased expression of PTGS2] (PMID 16259740)
- Atropine inhibits the reaction [the compound results in increased expression of PTGS2] (PMID 16804302)
- Atropine inhibits the reaction [the compound results in increased expression of PTGS2 mRNA] (PMID 15104355)
- Dinoprostone inhibits the reaction [the compound results in increased expression of PTGS2] (PMID 16804302)
- Famotidine inhibits the reaction [the compound results in increased expression of PTGS2 mRNA] (PMID 27645307)
- the compound inhibits the reaction [Carrageenan results in increased expression of PTGS2 mRNA] (PMID 34789018)
- the compound inhibits the reaction [Freund's Adjuvant results in increased expression of PTGS2 mRNA] (PMID 25698669)
- the compound inhibits the reaction [Freund's Adjuvant results in increased expression of PTGS2 protein] (PMID 25698669, 39182545)
- the compound inhibits the reaction [Ifosfamide results in increased expression of PTGS2 protein] (PMID 17638016)
- the compound inhibits the reaction [Misoprostol results in increased expression of PTGS2 protein] (PMID 12428691)
- the compound promotes the reaction [Lipopolysaccharides results in increased expression of PTGS2 mRNA] (PMID 11321505)
- the compound promotes the reaction [morin inhibits the reaction [Freund's Adjuvant results in increased expression of PTGS2 protein]] (PMID 25698669)
- Irbesartan inhibits the reaction [the compound results in increased expression of PTGS2 mRNA] (PMID 29523851)
- [morin co-treated with the compound] inhibits the reaction [Freund's Adjuvant results in increased expression of PTGS2 mRNA] (PMID 25698669)
- morin promotes the reaction [the compound inhibits the reaction [Freund's Adjuvant results in increased expression of PTGS2 protein]] (PMID 25698669)
- NG-Nitroarginine Methyl Ester inhibits the reaction [Arginine inhibits the reaction [the compound results in increased expression of PTGS2 mRNA]] (PMID 37483153)
- nitroaspirin inhibits the reaction [the compound results in increased activity of PTGS2 protein] (PMID 16818512)
- patchouli alcohol inhibits the reaction [the compound results in decreased expression of PTGS2 mRNA] (PMID 25168850)
- Ranitidine inhibits the reaction [the compound results in increased expression of PTGS2 mRNA] (PMID 29523851)
- the compound inhibits the reaction [Carrageenan results in increased expression of RELA protein] (PMID 34789018)
- the compound inhibits the reaction [Freund's Adjuvant results in increased expression of RELA mRNA] (PMID 25698669)
- the compound inhibits the reaction [Freund's Adjuvant results in increased expression of RELA protein] (PMID 25698669)
- the compound inhibits the reaction [Freund's Adjuvant results in increased phosphorylation of RELA protein] (PMID 39182545)
- the compound promotes the reaction [morin inhibits the reaction [Freund's Adjuvant results in increased expression of RELA protein]] (PMID 25698669)
- [morin co-treated with the compound] inhibits the reaction [Freund's Adjuvant results in increased expression of RELA mRNA] (PMID 25698669)
- morin promotes the reaction [the compound inhibits the reaction [Freund's Adjuvant results in increased expression of RELA protein]] (PMID 25698669)
- [Omeprazole co-treated with the compound] promotes the reaction [Acetic Acid results in increased expression of RELA protein] (PMID 19251492)
- paeonol inhibits the reaction [the compound results in increased expression of RELA mRNA] (PMID 30580614)
- Ranitidine inhibits the reaction [the compound results in increased expression of RELA mRNA] (PMID 30580614)
- Ranitidine inhibits the reaction [the compound results in increased expression of RELA protein] (PMID 28648817)
- Silymarin inhibits the reaction [the compound results in increased expression of RELA protein] (PMID 28648817)
- aliskiren inhibits the reaction [the compound results in increased expression of REN protein] (PMID 27645307)
- the compound inhibits the reaction [Angiotensin-Converting Enzyme Inhibitors results in increased activity of REN protein] (PMID 6753910)
- the compound inhibits the reaction [Yohimbine results in increased expression of REN protein] (PMID 6323192)
- the compound inhibits the reaction [SLCO1A1 protein results in increased uptake of estradiol-17 beta-glucuronide] (PMID 11883641)
- the compound inhibits the reaction [Arachidonic Acid results in decreased activity of SOD1 protein] (PMID 16982041)
- the compound inhibits the reaction [Formaldehyde results in increased expression of SOD1 mRNA] (PMID 21983654)
- Melatonin inhibits the reaction [the compound results in decreased activity of SOD1 protein] (PMID 11523592)
- the compound inhibits the reaction [Arachidonic Acid results in increased activity of SOD2 protein] (PMID 16982041)
- the compound inhibits the reaction [Formaldehyde results in increased expression of SOD2 mRNA] (PMID 21983654)
- Melatonin inhibits the reaction [the compound results in decreased activity of SOD2 protein] (PMID 11523592)
- rebamipide promotes the reaction [the compound results in increased expression of SOD2 protein] (PMID 22653900)
- myricetin inhibits the reaction [the compound results in increased phosphorylation of SRC protein] (PMID 33276066)
- Quercetin inhibits the reaction [the compound results in increased phosphorylation of SRC protein] (PMID 33276066)
- the compound inhibits the reaction [Carrageenan results in increased expression of STAT3 mRNA] (PMID 34789018)
- the compound inhibits the reaction [GR 73632 promotes the reaction [Capsaicin results in increased secretion of TAC1 protein]] (PMID 18809416)
- rebamipide inhibits the reaction [the compound results in increased expression of TGFB3 mRNA] (PMID 18299717)
- Curcumin inhibits the reaction [the compound results in increased expression of TIMP2 protein] (PMID 16934674)
- Melatonin inhibits the reaction [the compound results in increased expression of TIMP2 protein] (PMID 16934674)
- Omeprazole inhibits the reaction [the compound results in increased expression of TIMP2 protein] (PMID 16934674)
- myricetin inhibits the reaction [the compound results in decreased expression of TJP1 mRNA] (PMID 33276066)
- myricetin inhibits the reaction [the compound results in decreased expression of TJP1 protein] (PMID 33276066)
- Quercetin inhibits the reaction [the compound results in decreased expression of TJP1 mRNA] (PMID 33276066)
- Quercetin inhibits the reaction [the compound results in decreased expression of TJP1 protein] (PMID 33276066)
- the compound inhibits the reaction [Freund's Adjuvant results in increased expression of TLR4 protein] (PMID 39182545)
- aliskiren inhibits the reaction [the compound results in increased expression of TNF mRNA] (PMID 27645307)
- Famotidine inhibits the reaction [the compound results in increased expression of TNF mRNA] (PMID 27645307)
- [the compound co-treated with morin] inhibits the reaction [Freund's Adjuvant results in increased expression of TNF mRNA] (PMID 25698669)
- the compound inhibits the reaction [Carrageenan results in increased expression of TNF mRNA] (PMID 34789018)
- the compound inhibits the reaction [Carrageenan results in increased expression of TNF protein] (PMID 34789018)
- the compound inhibits the reaction [Freund's Adjuvant results in increased expression of TNF mRNA] (PMID 25698669)
- the compound inhibits the reaction [Freund's Adjuvant results in increased expression of TNF protein] (PMID 25698669, 39182545)
- the compound promotes the reaction [Acetic Acid results in increased expression of TNF protein] (PMID 11376495)
- the compound promotes the reaction [morin inhibits the reaction [Freund's Adjuvant results in increased expression of TNF protein]] (PMID 25698669)
- Irbesartan inhibits the reaction [the compound results in increased expression of TNF protein] (PMID 29523851)
- morin promotes the reaction [the compound inhibits the reaction [Freund's Adjuvant results in increased expression of TNF protein]] (PMID 25698669)
- Pentoxifylline inhibits the reaction [the compound results in increased expression of TNF protein] (PMID 16133968)
- Ranitidine inhibits the reaction [the compound results in increased expression of TNF protein] (PMID 28648817, 29523851)
- Silymarin inhibits the reaction [the compound results in increased expression of TNF protein] (PMID 28648817)
- sulglicotide inhibits the reaction [the compound results in increased expression of TNF protein] (PMID 17657623)
- Tacrolimus inhibits the reaction [the compound results in increased expression of TNF mRNA] (PMID 17202747)
- Theophylline inhibits the reaction [the compound results in increased expression of TNF protein] (PMID 16133968)
- the compound inhibits the reaction [Freund's Adjuvant results in increased expression of TNFSF11 mRNA] (PMID 25698669)
- [morin co-treated with the compound] inhibits the reaction [Freund's Adjuvant results in increased expression of TNFSF11 mRNA] (PMID 25698669)
- the compound inhibits the reaction [GR 73632 results in increased phosphorylation of TRPV1 protein] (PMID 18809416)
- the compound inhibits the reaction [[Melitten results in increased activity of TRPV1 protein] which results in increased transport of Calcium] (PMID 21453681)
- cobaltiprotoporphyrin inhibits the reaction [the compound results in increased expression of VCAM1 mRNA] (PMID 23892052)
- Gallic Acid analog inhibits the reaction [the compound results in increased expression of VCAM1 mRNA] (PMID 23892052)
- zinc protoporphyrin promotes the reaction [the compound results in increased expression of VCAM1 mRNA] (PMID 23892052)
- Duloxetine Hydrochloride inhibits the reaction [the compound results in decreased expression of VEGFA protein] (PMID 38701902)
- the compound inhibits the reaction [Freund's Adjuvant results in increased expression of VEGFA protein] (PMID 25698669)
- the compound promotes the reaction [morin inhibits the reaction [Freund's Adjuvant results in increased expression of VEGFA protein]] (PMID 25698669)
- morin promotes the reaction [the compound inhibits the reaction [Freund's Adjuvant results in increased expression of VEGFA protein]] (PMID 25698669)
- rebamipide inhibits the reaction [the compound results in increased expression of WEE1 mRNA] (PMID 18299717)
- Allopurinol inhibits the reaction [the compound results in increased activity of XDH protein] (PMID 12566098)
- Curcumin inhibits the reaction [the compound results in increased activity of XDH protein] (PMID 17351913)
- Olive Oil inhibits the reaction [the compound results in increased activity of XDH protein] (PMID 12498302)
- Zinc inhibits the reaction [the compound results in increased activity of XDH protein] (PMID 12566098)
- rebamipide inhibits the reaction [the compound results in increased expression of ZEB1 mRNA] (PMID 16184411)

Effects on cell and tissue processes:
- the compound inhibits the reaction [Vanadates results in decreased 3-beta-hydroxy-delta5-steroid dehydrogenase activity], in Testis (PMID 34431458)
- the compound inhibits the reaction [Vanadates results in increased 3-beta-hydroxy-delta5-steroid dehydrogenase activity], in Adrenal Glands (PMID 34431458)
- the compound results in increased activation of cysteine-type endopeptidase activity involved in apoptotic process, in Gastric Mucosa, Cell Line (PMID 9851595)
- the compound affects adenosine metabolic process, in Kidney (PMID 36868495)
- [the compound affects adenosine metabolic process] which results in decreased abundance of S-Adenosylhomocysteine, in Kidney (PMID 36868495)
- the compound affects amine metabolic process, in Urine (PMID 36868495)
- the compound affects amine metabolic process, in Serum (PMID 36868495)
- [the compound affects amine metabolic process] which results in decreased abundance of Betaine, in Urine (PMID 36868495)
- [the compound affects amine metabolic process] which results in decreased abundance of Betaine, in Serum (PMID 36868495)
- [the compound affects amine metabolic process] which results in decreased abundance of Octopamine, in Serum (PMID 36868495)
- [the compound affects amine metabolic process] which results in increased abundance of Sphingosine, in Serum (PMID 36868495)
- [the compound affects amine metabolic process] which results in increased abundance of sphingosine 1-phosphate, in Serum (PMID 36868495)
- the compound affects amino acid metabolic process, in Kidney (PMID 36868495)
- the compound affects amino acid metabolic process, in Liver (PMID 36868495)
- the compound affects amino acid metabolic process, in Urine (PMID 36868495)
- the compound affects amino acid metabolic process, in Serum (PMID 36868495)
- [the compound affects amino acid metabolic process] which results in decreased abundance of Acetylcysteine, in Urine (PMID 36868495)
- [the compound affects amino acid metabolic process] which results in decreased abundance of Citrulline, in Urine (PMID 36868495)
- [the compound affects amino acid metabolic process] which results in decreased abundance of furoylglycine, in Urine (PMID 36868495)
- [the compound affects amino acid metabolic process] which results in decreased abundance of Kynurenine analog, in Serum (PMID 36868495)
- [the compound affects amino acid metabolic process] which results in decreased abundance of Leucine, in Liver (PMID 36868495)

Compound: Indomethacin (MeSH D007213)
